FAM111A-DT (Homo sapiens): relations recorded in Comparative Toxicogenomics Database

FAM111A-DT is affected by 17beta-estradiol [PMID 31614463]; aristolochic acid A [PMID 33212167]; valproic acid [PMID 37505509].